Pathway: enterobacterial common antigen biosynthesis
Organism: Shigella boydii serotype 18 (strain CDC 3083-94 / BS512)

Class: Bacterial outer membrane biogenesis

Member: TDP-N-acetylfucosamine:lipid II N-acetylfucosaminyltransferase, gene wecF (SbBS512_E4128), UniProt B2TU00, EC 2.4.1.325
  beta-D-ManNAcA-(1->4)-alpha-D-GlcNAc-di-trans,octa-cis-undecaprenyl diphosphate + dTDP-4-acetamido-4,6-dideoxy-alpha-D-galactose = alpha-D-FucNAc4-(1->4)-beta-D-ManNAcA-(1->4)-D-GlcNAc-undecaprenyl diphosphate + dTDP + H(+) [RHEA:28759]
  Location: Cell inner membrane; Peripheral membrane protein
  Evidence for the pathway: by sequence model
Member: UDP-N-acetyl-D-mannosaminuronic acid transferase, gene wecG (SbBS512_E4126), UniProt B2TTZ8, EC 2.4.1.180
  UDP-N-acetyl-alpha-D-mannosaminouronate + N-acetyl-alpha-D-glucosaminyl-di-trans,octa-cis-undecaprenyl diphosphate = beta-D-ManNAcA-(1->4)-alpha-D-GlcNAc-di-trans,octa-cis-undecaprenyl diphosphate + UDP + H(+) [RHEA:28366]
  Evidence for the pathway: by sequence model
Member: Probable ECA polymerase, gene wzyE (SbBS512_E4127), UniProt B2TTZ9
  Location: Cell inner membrane; Multi-pass membrane protein
  Function: Probably involved in the polymerization of enterobacterial common antigen (ECA) trisaccharide repeat units.
  Evidence for the pathway: by sequence model
